A KEGG ortholog group

Functional classification:
  KEGG Orthology (KO) > Brite Hierarchies > Protein families: metabolism > Polyketide biosynthesis proteins
  Polyketide biosynthesis proteins > Polyketide tailoring proteins > beta-Branched incorporating proteins

The ortholog described above: 3-carboxymethyl-3-hydroxy-acyl-[acp] dehydratase
KEGG ortholog K15312
Symbol: pksH, curE, aprF, corF
EC: 4.2.1.181

Genes in model organisms:
  Bacillus subtilis subsp. subtilis 168: pksH

Cross-references:
  COG: COG1024

References:
  Calderone CT et al. Convergence of isoprene and polyketide biosynthetic machinery: isoprenyl-S-carrier proteins in the pksX pathway of Bacillus subtilis. Proc Natl Acad Sci U S A 103:8977-82 (2006) doi:10.1073/pnas.0603148103
  Calderone CT. Isoprenoid-like alkylations in polyketide biosynthesis. Nat Prod Rep 25:845-53 (2008) doi:10.1039/b807243d
